Diagram depicting components of the signaling pathway hypothesized to play a role in cellular stress-mediated induction of type B CA-VI
CHOP-Dependent Stress-Inducible Expression of a Novel  Form of Carbonic Anhydrase VI. John Sok, et al. Mol Cell Biol. 1999 Jan;19(1):495-504. PMC83907, F5

Diagram depicting components of the signaling pathway hypothesized to play a role in cellular stress-mediated induction of type B CA-VI. Cellular stress leads to the induction of the chop gene and accumulation of CHOP protein. The latter forms a dimer with a member of the C/EBP family, and this activates the type B CA-VI promoter. Intracellular accumulation of CA-VI is predicted to increase the proton concentration in the cell by promoting the hydration of CO2 produced by the metabolic activity of the cell.

Possible Homo sapiens genes, matched automatically to the figure's text: CEBPD, CEBPA, CEBPB, CEBPE, CEBPG, DDIT3
